N,N-diallyl-tyrosyl-alpha-aminoisobutyric acid-phenylalanyl-leucine
Rattus norvegicus, Comparative Toxicogenomics Database, MeSH C040643

Interactions in context:
- N,N-diallyl-tyrosyl-alpha-aminoisobutyric acid-phenylalanyl-leucine binds to and results in decreased activity of OPRD1 protein (PMID 9162281)
